Protein: Irak1 (interleukin-1 receptor-associated kinase 1)
Species: Rattus norvegicus
Database: PhosphoSitePlus regulatory sites
Protein type: EC 2.7.11.1; KINASE; Kinase, protein; Protein kinase, Ser/Thr (non-receptor); Protein kinase, TKL
UniProt: B2RYH5

Modified sites with a known effect (2):
- K355 ubiquitylation: LDERLMPkLGDFGLA | domain Pkinase | function: protein degradation | PMID 21708940
- K397 ubiquitylation: YLPEEYIkTGRLAVD | domain Pkinase | function: protein degradation | PMID 21708940
